Aqp4 (MGI:MGI:107387)
Organism: Mus musculus
Type: Gene Ontology causal activity model

Annotated activities:
- Aqp4 acts causally upstream of or within water transport (occurs in epithelial cell of lung; occurs in left lung bronchiole) [mutant phenotype: PMID 10613915]
- Aqp4 acts causally upstream of or within renal water absorption [genetic interaction: PMID 10662735]
- Aqp4 acts causally upstream of or within water transport (occurs in left lung terminal bronchiole; occurs in epithelial cell of lung) [mutant phenotype: PMID 10613915]
- Aqp4 acts causally upstream of or within water transport [author statement supported by traceable reference: PMID 11066060]
- Aqp4 acts causally upstream of or within water transport (occurs in right lung respiratory bronchiole; occurs in epithelial cell of lung) [mutant phenotype: PMID 10613915]
- Aqp4 acts causally upstream of or within multicellular organismal-level water homeostasis [mutant phenotype: PMID 12034763]
- Aqp4 acts causally upstream of or within water transport (occurs in right lung terminal bronchiole; occurs in epithelial cell of lung) [mutant phenotype: PMID 10613915]
- Aqp4 acts causally upstream of or within sensory perception of sound [mutant phenotype: PMID 11406631]
Other statements:
- Aqp4 (located in basolateral plasma membrane (part of collecting duct; part of renal principal cell)) [direct assay: PMID 10662735]
- Aqp4 (located in basolateral plasma membrane (part of lung epithelium; part of epithelial cell)) [direct assay: PMID 10021464]
- Aqp4 (located in basolateral plasma membrane (part of proximal straight tubule of outer stripe of outer medulla; part of brush border epithelial cell)) [direct assay: PMID 10662735]
- Aqp4 (located in basolateral plasma membrane) [direct assay: PMID 21178974]
- Aqp4 (located in cell-cell junction) [direct assay: PMID 12673830]
- Aqp4 (located in plasma membrane (part of muscle cell; part of skeletal muscle tissue)) [direct assay: PMID 16582023]
- Aqp4 (located in plasma membrane) [author statement supported by traceable reference: PMID 11066060]